Complex: Adora2a-Grm5 complex
Organism: Rattus norvegicus
Source: CORUM 5.0

Subunits:
- Adora2a
- Grm5